t-SNARE domain-containing protein 1 (TSNARE1, UniProt Q96NA8)

Organism: Homo sapiens

Regulation:
Guanine nucleotide-binding protein subunit beta-5 inhibits (-) t-SNARE domain-containing protein 1